Reaction: Glycochenodeoxycholic acid 3-sulfate (MNXM1092998) [side 1] = Glycochenodeoxycholic acid 3-sulfate (MNXM1092998) [side 2]
Mass and charge balanced. Transport between compartments.

The same reaction in each source database:
- BiGG: Glycochenodeoxycholic acid 3-sulfate [model boundary] = Glycochenodeoxycholic acid 3-sulfate [cytosol]
- BiGG: Glycochenodeoxycholic acid 3-sulfate [model boundary] = Glycochenodeoxycholic acid 3-sulfate [extracellular]

Names: DM gcdca3s(c); EX gcdca3s(e)

Source identifiers: BiGG DM_gcdca3s_c, BiGG EX_gcdca3s_e
MetaNetX MNXR155912
